Automatic matches of the figure's words to Mus musculus gene names (unchecked): ras, Mta3, Mia3

Caption: Overview of the estrogen receptor pathway and its key functions. Estrogen can bind with estrogen receptor (ERα or ERβ) to influence expression and activity of several signaling pathways that regulate cell cycle progression, cell survival and proliferation and epithelial–mesenchymal transition (EMT).
Paper: Perspectives on the Role of Non-Coding RNAs in the Regulation of Expression and Function of the Estrogen Receptor. Mohammad Taheri, et al. Cancers (Basel). 2020 Aug;12(8):2162. PMC7465269, F1
Pathway figure: Estrogen receptor pathway and its key functions
